Possible Homo sapiens genes, matched automatically to the figure's text: STAT3, POMC, SIRT1
Possible Mus musculus genes, matched automatically to the figure's text: Stat3, Pomc, Sirt1

Caption: Sirt1 and FoxO1 in hypothalamus are the key modulators of leptin signaling pathway in the hypothalamus contributed to over sympathetic activation and inflammation in obesity. CART indicates cocaine‐ and amphetamine‐regulated transcript; and STAT3, signal transducer and activator of transcription 3.
Paper: Modulation of Sirt1 and FoxO1 on Hypothalamic Leptin‐Mediated Sympathetic Activation and Inflammation in Diet‐Induced Obese Rats. Xuefei Liu, et al. J Am Heart Assoc. 2021 Jul 20;10(14):e020667. PMC8483493, F8
Pathway figure: Proposed the mechanism within the hypothalamic nuclei proopiomelanocortin (POMC) neurons that leptin signaling may contribute to the high sympathetic nerve activity (SNA) and increased blood pressure observed in the HFD obese rats
